MNXR198403: butanoyl-CoA:NADP+ 2,3-oxidoreductase

Reaction: butanoyl-CoA + NADP(+) = (2E)-butenoyl-CoA + H(+) + NADPH
Mass and charge balanced.
Compounds:
- butanoyl-CoA (MNXM1104300; chebi:57371), C25H38N7O17P3S, charge -4, SMILES CCCC(=O)SCCNC(=O)CCNC(=O)[C@H](O)C(C)(C)COP(=O)([O-])OP(=O)([O-])OC[C@H]1O[C@@H](N2C=NC3=C2N=CN=C3N)[C@H](O)[C@@H]1OP(=O)([O-])[O-]
- NADP(+) (MNXM5; chebi:58349), C21H25N7O17P3, charge -3, SMILES NC(=O)C1=CC=C[N+]([C@@H]2O[C@H](COP(=O)([O-])OP(=O)([O-])OC[C@H]3O[C@@H](N4C=NC5=C4N=CN=C5N)[C@H](OP(=O)([O-])[O-])[C@@H]3O)[C@@H](O)[C@H]2O)=C1
- (2E)-butenoyl-CoA (MNXM1363936; chebi:57332), C25H36N7O17P3S, charge -4, SMILES C/C=C/C(=O)SCCNC(=O)CCNC(=O)[C@H](O)C(C)(C)COP(=O)([O-])OP(=O)([O-])OC[C@H]1O[C@@H](N2C=NC3=C2N=CN=C3N)[C@H](O)[C@@H]1OP(=O)([O-])[O-]
- H(+) (MNXM1; mnx:PROTON), H, charge 1, SMILES [H+]
- NADPH (MNXM738702; chebi:57783), C21H26N7O17P3, charge -4, SMILES NC(=O)C1=CN([C@@H]2O[C@H](COP(=O)([O-])OP(=O)([O-])OC[C@H]3O[C@@H](N4C=NC5=C4N=CN=C5N)[C@H](OP(=O)([O-])[O-])[C@@H]3O)[C@@H](O)[C@H]2O)C=CC1
EC numbers: 1.3.1.38 (trans-2-enoyl-CoA reductase (NADPH)); 1.3.1.86 (crotonyl-CoA reductase)

The same reaction in each source database:
- BiGG T2ECR: Butanoyl-CoA + Nicotinamide adenine dinucleotide phosphate = Crotonoyl-CoA + H+ + Nicotinamide adenine dinucleotide phosphate - reduced
- KEGG R09738 (butanoyl-CoA:NADP+ 2,3-oxidoreductase): Butanoyl-CoA + NADP+ <=> Crotonoyl-CoA + NADPH + H+
- MetaCyc RXN-11726: butanoyl-CoA + NADP+ <= crotonyl-CoA + NADPH + H+
- Rhea 27906: butanoyl-CoA + NADP(+) = (2E)-butenoyl-CoA + NADPH + H(+)
- ModelSEED rxn16586 (butanoyl-CoA:NADP+ 2,3-oxidoreductase; 3-hydroxyacyl CoA reductase; CCR; R09738; butanoyl-CoA:(acceptor) 2,3-oxidoreductase; butyryl coenzyme A dehydrogenase; butyryl dehydrogenase; butyryl-CoA dehydrogenase; crotonyl-CoA reductase; enoyl-coenzyme A reductase; ethylene reductase; short-chain acyl CoA dehydrogenase; short-chain acyl-coenzyme A dehydrogenase; unsaturated acyl coenzyme A reductase; unsaturated acyl-CoA reductase): NADP + Butyryl-CoA = NADPH + H+ + Crotonyl-CoA
- ModelSEED rxn38807 (TRANSENOYLCOARED-RXN.e.maizeexp.BUTYRYL-COA_CROTONYL-COA; 3-hydroxyacyl CoA reductase; CCR; butanoyl-CoA:(acceptor) 2,3-oxidoreductase; butanoyl-CoA:NADP+ 2,3-oxidoreductase; butyryl coenzyme A dehydrogenase; butyryl dehydrogenase; butyryl-CoA dehydrogenase; crotonyl-CoA reductase; enoyl-coenzyme A reductase; ethylene reductase; short-chain acyl CoA dehydrogenase; short-chain acyl-coenzyme A dehydrogenase; unsaturated acyl coenzyme A reductase; unsaturated acyl-CoA reductase): NADP + Butyryl-CoA = NADPH + H+ + Crotonyl-CoA
- ModelSEED rxn38810 (TRANSENOYLCOARED-RXN.n.maizeexp.BUTYRYL-COA_CROTONYL-COA; 3-hydroxyacyl CoA reductase; CCR; butanoyl-CoA:(acceptor) 2,3-oxidoreductase; butanoyl-CoA:NADP+ 2,3-oxidoreductase; butyryl coenzyme A dehydrogenase; butyryl dehydrogenase; butyryl-CoA dehydrogenase; crotonyl-CoA reductase; enoyl-coenzyme A reductase; ethylene reductase; short-chain acyl CoA dehydrogenase; short-chain acyl-coenzyme A dehydrogenase; unsaturated acyl coenzyme A reductase; unsaturated acyl-CoA reductase): NADP + Butyryl-CoA = NADPH + H+ + Crotonyl-CoA
